A KEGG ortholog group

Functional classification
- KEGG Orthology (KO) > Brite Hierarchies > Protein families: genetic information processing > Messenger RNA biogenesis
- Messenger RNA biogenesis > Eukaryotic type > mRNA degradation factors > Other degradation factors > RNases

The ortholog described above: ribonuclease 4
KEGG ortholog K16632
Symbol: RNASE4
EC: 3.1.27.-

Genes in model organisms
- Homo sapiens (human): RNASE4
- Mus musculus (house mouse): Rnase4
- Rattus norvegicus (rat): Rnase4

Cross-references
- GO: 0004522

References
- Hofsteenge J et al. Ribonuclease 4, an evolutionarily highly conserved member of the superfamily. Cell Mol Life Sci 54:804-10 (1998) PMID:9760989
